Regulator: Glutaminolysis
Type: phenotype
Organism: Homo sapiens
Identifier: SIGNOR-PH119

Targets:
1. Glutaminolysis (phenotype) up-regulates the activity of mTORC1 (complex) (indirect). PMID 22749528